Pathway figure: Molecular mechanisms by which pretreatment with monophosphoryl lipid A (MPLA) suppresses LPS signaling in the medullary thick ascending limb
Paper: Monophosphoryl lipid A induces protection against LPS in medullary thick ascending limb through induction of Tollip and negative regulation of IRAK-1. Bruns A. Watts, et al. Am J Physiol Renal Physiol. 2019 Sep 1;317(3):F705-F719. PMC6766623, F12
Possible Mus musculus genes, matched automatically to the figure's text: Tlr2, Myd88, Tollip

Caption: Model of molecular mechanisms by which pretreatment with monophosphoryl lipid A (MPLA) suppresses LPS signaling in the medullary thick ascending limb. LPS inhibits absorption through activation of a basolateral Toll-like receptor 4-myeloid differentiation factor 88-IL-1 receptor-associated kinase-1-extracellular signal-regulated kinase (TLR4-MyD88-IRAK-1-ERK) pathway (, , ). MPLA activates a TLR4-Toll/IL-1 receptor domain-containing adaptor-inducing interferon-β (TRIF)-phosphatidylinositol 3-kinase (PI3K)-dependent pathway that increases expression of Toll-interacting protein (Tollip). Tollip, in turn, negatively regulates LPS signaling downstream of TLR4-MyD88 by suppressing the phosphorylation and activation of IRAK-1. Inhibition of IRAK-1 prevents subsequent activation of ERK that mediates LPS inhibition of absorption (, ). Arrows do not necessarily imply direct relationships; regulatory steps may involve additional signaling components.
